# rubredoxin---NAD+ reductase
EC 1.18.1.1
Class: Oxidoreductases > Acting on iron-sulfur proteins as donors > With NAD+ or NADP+ as acceptor
Systematic name: rubredoxin:NAD+ oxidoreductase
Also called: rubredoxin reductase; rubredoxin-nicotinamide adenine dinucleotide reductase; dihydronicotinamide adenine dinucleotide-rubredoxin reductase; reduced nicotinamide adenine dinucleotide-rubredoxin reductase; NADH-rubredoxin reductase; rubredoxin-NAD reductase; NADH: rubredoxin oxidoreductase; DPNH-rubredoxin reductase; NADH-rubredoxin oxidoreductase

Reaction:
* 2 reduced rubredoxin + NAD+ + H+ = 2 oxidized rubredoxin + NADH

Reactions in KEGG:
* 2 Reduced rubredoxin + NAD+ + H+ <=> 2 Oxidized rubredoxin + NADH (R02000)

Substrates:
* reduced rubredoxin; NAD+; H+

Products:
* oxidized rubredoxin; NADH

Pathways:
* Fatty acid degradation (map00071)

Comment:
* Requires FAD. The enzyme from Clostridium acetobutylicum reduces rubredoxin, ferricyanide and dichlorophenolindophenol, but not ferredoxin or flavodoxin. The reaction does not occur when NADPH is substituted for NADH. Contains iron at the redox centre.

Orthologs:
* rubredoxin---NAD+ reductase (rubB, alkT, K05297)
* rubredoxin---NAD+ reductase (alkT, K21738)
* rubredoxin---NAD+ reductase (nroR, K22567)

History:
* EC 1.18.1.1 created 1972 as EC 1.6.7.2, transferred 1978 to EC 1.18.1.1, modified 2001

References:
* Peterson JA et al. Enzymatic omega-oxidation. II. Function of rubredoxin as the electron carrier in omega-hydroxylation. J Biol Chem 242:4334-40 (1967) PMID:4294330
* Enzymatic -oxidation. VI. Isolation of homogeneous reduced diphosphopyridine nucleotide-rubredoxin reductase. J Biol Chem 247:2109-16 (1972) PMID:4335861
* Ueda T and Coon MJ. Enzymatic   oxidation. VII. Reduced diphosphopyridine nucleotide-rubredoxin reductase: properties and function as an electron carrier in   hydroxylation. J Biol Chem 247:5010-6 (1972) PMID:4403503
* Petitdemange H et al. Isolation and properties of reduced nicotinamide adenine dinucleotiderubredoxin oxidoreductase of Clostridium acetobutylicum. Biochem Biophys Res Commun 91:1258-65 (1979) PMID:526302
